MNXR186066: reaction in the MetaNetX namespace

Reaction: 4alpha, 14alpha-dimethyl ergosta-8,25(27)-dienol = ergosta-8,25(27)-dienol
Not balanced or not checked.
Compounds:
- 4alpha, 14alpha-dimethyl ergosta-8,25(27)-dienol (MNXM114458; metacycM:CPD-14889), C30H50O, charge 0, SMILES C=C(C)[C@@H](C)CC[C@@H](C)[C@H]1CC[C@@]2(C)C3=C(CC[C@]12C)[C@@]1(C)CC[C@H](O)[C@@H](C)[C@@H]1CC3
- ergosta-8,25(27)-dienol (MNXM114509; metacycM:CPD-14891), C28H46O, charge 0, SMILES C=C(C)[C@@H](C)CC[C@@H](C)[C@H]1CC[C@H]2C3=C(CC[C@]12C)[C@@]1(C)CC[C@H](O)C[C@@H]1CC3

The same reaction in each source database:
- ModelSEED rxn45036: 4alpha, 14alpha-dimethyl ergosta-8,25(27)-dienol = ergosta-8,25(27)-dienol
